Phospholipid metabolism in Afipia carboxidovorans (strain ATCC 49405 / DSM 1227 / KCTC 32145 / OM5) (Oligotropha carboxidovorans)

Class: Lipid metabolism

Member: Phosphate acyltransferase, gene plsX (OCAR_5875), UniProt B6JGR6, EC 2.3.1.274
  a fatty acyl-[ACP] + phosphate = an acyl phosphate + holo-[ACP] [RHEA:42292]
  Location: Cytoplasm
  Evidence for the pathway: by sequence model
